Pathway: glutathione biosynthesis
Organism: Listeria innocua serovar 6a (strain ATCC BAA-680 / CLIP 11262)

Class: Sulfur metabolism

Sub-pathway: glutathione from L-cysteine and L-glutamate
Step 1 of 2: Glutathione biosynthesis bifunctional protein GshAB, gene gshAB (lin2913), UniProt Q926X7, EC 6.3.2.2, 6.3.2.3
  L-cysteine + L-glutamate + ATP = gamma-L-glutamyl-L-cysteine + ADP + phosphate + H(+) [RHEA:13285]
  gamma-L-glutamyl-L-cysteine + glycine + ATP = glutathione + ADP + phosphate + H(+) [RHEA:13557]
  Cofactors: Mg(2+), Mn(2+)
  Evidence for the pathway: by sequence model
Step 2 of 2: Glutathione biosynthesis bifunctional protein GshAB, gene gshAB (lin2913), UniProt Q926X7, EC 6.3.2.2, 6.3.2.3
  L-cysteine + L-glutamate + ATP = gamma-L-glutamyl-L-cysteine + ADP + phosphate + H(+) [RHEA:13285]
  gamma-L-glutamyl-L-cysteine + glycine + ATP = glutathione + ADP + phosphate + H(+) [RHEA:13557]
  Cofactors: Mg(2+), Mn(2+)
  Function: Synthesizes glutathione from L-glutamate and L-cysteine via gamma-L-glutamyl-L-cysteine.
  Evidence for the pathway: by sequence model
